Causal activity model. Organism: Danio rerio.

1. activity of ptn [PMID 34517413]
   is causally upstream of or within hemopoiesis [PMID 34517413]

Gene products: ptn

Model: hemopoiesis enabled by ptn (D. rerio)